A KEGG ortholog group

## Functional classification
KEGG Orthology (KO) > Not Included in Pathway or Brite > Unclassified: metabolism > Enzymes with EC numbers
Enzymes > 6. Ligases > 6.5  Forming phosphoric-ester bonds > 6.5.1  Ligases that form phosphoric-ester bonds (only sub-subclass identified to date) > 6.5.1.1  DNA ligase (ATP)

This ortholog is DNA ligase.
KEGG ortholog K26441
Symbol: lig
EC: 6.5.1.1

## Cross-references
COG: COG1793
GO: 0003910

## References
Cheng C and Shuman S. Characterization of an ATP-dependent DNA ligase encoded by Haemophilus influenzae. Nucleic Acids Res 25:1369-74 (1997) PMID:9060431
